Catechols
Homo sapiens, Comparative Toxicogenomics Database, MeSH D002396

Interactions in context:
- [CYP1A2 protein results in increased hydroxylation of zearalenol] which results in increased chemical synthesis of Catechols (PMID 19931366)
- [CYP1A2 protein results in increased hydroxylation of Zearalenone] which results in increased chemical synthesis of Catechols (PMID 19931366)
